CIN1 (SGD:S000005876)
Organism: Saccharomyces cerevisiae S288C
Type: Gene Ontology causal activity model

Annotated activities:
- CIN1 has beta-tubulin binding [sequence similarity: PMID 8706133]
- CIN1 acts in tubulin complex assembly [genetic interaction: PMID 9215891]
- CIN1 acts in protein folding [sequence similarity: PMID 9215891]
Other statements:
- CIN1 has no recorded location [no data found: GO_REF:0000015]